# 2-Propylmalate
KEGG compound C05994
Also called: 2-Propylmalic acid; Malic acid, 2-propyl-

Properties
Formula: C7H12O5
Exact mass: 176.0685
Mol weight: 176.17

Reactions
2-Propylmalate + CoA <=> 2-Oxopentanoic acid + Acetyl-CoA + H2O (R05063, EC 4.1.3.-)

Pathways
Pyruvate metabolism (map00620)

Cross-references
PubChem: 8268
ChEBI: 28652
J-GLOBAL: J2.369.079I
